Transport of Mature mRNA Derived from an Intronless Transcript

Organism: Homo sapiens
Source: Reactome R-HSA-159231

Parent pathway: Transport of Mature mRNAs Derived from Intronless Transcripts

Transport of mRNA from the nucleus to the cytoplasm, where it is translated into protein, is highly selective and closely coupled to correct RNA processing.

Steps in order:

Reaction 1: Docking of the Mature intronless derived transcript derived mRNA, TAP and Aly/Ref at the NPC
The polyadenylated, capped transcript and TAP dock at the nucleoplasmic side of the NPC. The Cap Binding Complex (CBC) and CPSF complexes are released back into the nucleoplasm (Zhou et al. 2000).
Inputs: ALYREF + NXF1 + Mature intronless derived mRNA complex
Outputs: Nucleoplasmic mature intronless derived mRNA:TAP:Aly/Ref complex + Cap Binding Complex (CBC) + Cleavage and polyadenylation specificity factor
Compartment: nucleoplasm
Activators (+): Nuclear Pore Complex (NPC) [nuclear envelope]
Where:
  Mature intronless derived mRNA complex = complex of Cleavage and polyadenylation specificity factor, Cap Binding Complex (CBC), Mature intronless transcript derived mRNA
  Cleavage and polyadenylation specificity factor = complex of WDR33, CPSF3, FIP1L1, CPSF1, SYMPK, CPSF4, CPSF2
  Cap Binding Complex (CBC) = complex of NCBP2, NCBP1
  Nucleoplasmic mature intronless derived mRNA:TAP:Aly/Ref complex = complex of ALYREF, Mature intronless transcript derived mRNA, NXF1
  Nuclear Pore Complex (NPC) = complex of 16 NUP210, 32 Nup107-160 complex, 32 Nup62 Complex, 32 Nup93 complex, 16 Tpr, 16 POM121, 32 Nup50, 8 Nup153, 8 AAAS(1-546), 8 Nup214, 48 RAE1, 8 NUP98, 16 Nup188, 8 RANBP2, 16 NUPL2 (NUP42), 32 NDC1, 32 Nup88, 16 SEH1L-2
  Nup107-160 complex = complex of Nup107, SEC13, NUP98-5, Nup37, Nup133, SEH1L-1, Nup85, Nup160, Nup43
  Nup62 Complex = complex of Nup62, Nup54, NUP58
  NUP58 = any of NUP58-1, NUP58-2
  Nup93 complex = complex of Nup93, NUP35, Nup205, Nup155
  POM121 = any of POM121, POM121C
  NUP98 = any of NUP98-4, NUP98-3
References, PMID: 15120988, 11014198
Follows, from another pathway: Cleavage and polyadenylation of Intronless Pre-mRNA (in Processing of Intronless Pre-mRNAs)
Leads to: step 2

Reaction 2: Transport of the Mature intronless transcript derived mRNA:TAP:Aly/Ref Complex through the NPC
The nucleoplasmic 3' polyadenylated, capped intronless mRNA and TAP are transported through the NPC to the cyotplasmic side of the pore.
Inputs: Nucleoplasmic mature intronless derived mRNA:TAP:Aly/Ref complex [nucleoplasm]
Outputs: Mature intronless derived mRNA:TAP:Aly/Ref complex [cytosol]
Activators (+): Nuclear Pore Complex (NPC) [nuclear envelope]
Where:
  Mature intronless derived mRNA:TAP:Aly/Ref complex = complex of NXF1, ALYREF, Mature intronless derived mRNA
References, PMID: 2017161, 23804756
Leads to: step 3

Reaction 3: Release of the Mature intronless derived mRNA, TAP, and Aly/Ref from the NPC
The cytoplasmic 3' polyadenylated, capped intronless mRNA and TAP are released from the NPC into the cytosol. Cytosolic TAP will be recycled to the nucleous, while the 3' polyadenylated, capped intronless mRNA is bound by eIF4E and destined for translation (Carmody and Wente 2009, Wente and Rout 2010, Hetten and Kehlenbach 2007).
Inputs: Mature intronless derived mRNA:TAP:Aly/Ref complex + eIF4E
Outputs: NXF1 + ALYREF + Mature Intronless Transcript Derived mRNA:eIF4E Complex
Compartment: cytosol
Activators (+): Nuclear Pore Complex (NPC) [nuclear envelope]
Where:
  Mature Intronless Transcript Derived mRNA:eIF4E Complex = complex of Mature intronless derived mRNA, eIF4E
References, PMID: 17317185, 20630994, 23582887, 19494120
Leads on, in another pathway, to: eIF4F binds to mRNP (in Activation of the mRNA upon binding of the cap-binding complex and eIFs, and subsequent binding to 43S)

Participating genes (42): AAAS, ALYREF, CPSF1, CPSF2, CPSF3, CPSF4, EIF4E, FIP1L1, NCBP1, NCBP2, NDC1, NUP107, NUP133, NUP153, NUP155, NUP160, NUP188, NUP205, NUP210, NUP214, NUP35, NUP37, NUP42, NUP43, NUP50, NUP54, NUP58, NUP62, NUP85, NUP88, NUP93, NUP98, NXF1, POM121, POM121C, RAE1, RANBP2, SEC13, SEH1L, SYMPK, TPR, WDR33